Mitochondrial ribosome assembly
Mus musculus, MitoCarta3.0 (Rath et al. 2021, PMID:33174596)

Parent terms: is a Translation

Members (24):
- Ddx28 (DEAD box helicase 28): (matrix)
- Dhx30 (DExH-box helicase 30): (matrix)
- Eral1 (Era like 12S mitochondrial rRNA chaperone 1): (matrix)
- Fastkd2 (FAST kinase domains 2): (matrix)
- Grsf1 (G-rich RNA sequence binding factor 1): (matrix)
- Gtpbp10 (GTP-binding protein 10 (putative)): (matrix)
- Malsu1 (mitochondrial assembly of ribosomal large subunit 1): (matrix)
- Mettl17 (methyltransferase like 17): (matrix)
- Mief1 (mitochondrial elongation factor 1): (MOM ,  Matrix)
- Mpv17l2 (MPV17 mitochondrial membrane protein-like 2): (inner membrane)
- Mrm2 (mitochondrial rRNA methyltransferase 2): (matrix)
- Mrm3 (mitochondrial rRNA methyltransferase 3): (matrix)
- Mterf1a (mitochondrial transcription termination factor 1a): (matrix)
- Mterf3 (mitochondrial transcription termination factor 3): (matrix)
- Mterf4 (mitochondrial transcription termination factor 4): (matrix)
- Mtg1 (mitochondrial ribosome-associated GTPase 1): (matrix)
- Mtg2 (mitochondrial ribosome associated GTPase 2): (matrix)
- Ngrn (neugrin, neurite outgrowth associated): (matrix)
- Noa1 (nitric oxide associated 1): (inner membrane)
- Nsun4 (NOL1/NOP2/Sun domain family, member 4): (matrix)
- Ptcd3 (pentatricopeptide repeat domain 3): (matrix)
- Rbfa (ribosome binding factor A): (matrix)
- Tfb1m (transcription factor B1, mitochondrial): (matrix)
- Ybey (ybeY metallopeptidase): (matrix)
